Reactions and enzymes of one metabolic pathway
- phosphatidylglycerol-prolipoprotein diacylglyceryl transferase (EC 2.5.1.145) [Escherichia coli K-12 lgt; Bacillus subtilis subsp. subtilis str. 168 lgt]: L-1-phosphatidyl-sn-glycerol + a [prolipoprotein]-L-cysteine = sn-glycerol 1-phosphate + an [prolipoprotein]-S-1,2-diacyl-sn-glyceryl-L-cysteine
   note: natural substrates, generic, protein
   ids: MetaCyc RXN0-20; BRENDA BR52417
- Signal peptidase II (EC 3.4.23.36) [Escherichia coli K-12 lspA; Bacillus subtilis subsp. subtilis str. 168 lspA]: [prolipoprotein]-S-1,2-diacyl-sn-glyceryl-L-cysteine + H2O = (S-diacyl-sn-glyceryl)-L-cysteinyl-[apolipoprotein] + lipoprotein signal peptide
   note: natural substrates, generic, protein
   ids: MetaCyc RXN-17362
- apolipoprotein N-acyltransferase (EC 2.3.1.269) [Escherichia coli K-12 lnt]: (S-diacyl-sn-glyceryl)-L-cysteinyl-[apolipoprotein] + phosphoglyceride = N-acyl-(S-diacyl-sn-glyceryl)-L-cysteinyl-[lipoprotein] + 1-lysophospholipid + H+
   note: natural substrates, generic, protein
   ids: MetaCyc RXN-17363
-  (EC 3.4.21): lipoprotein signal peptide + H2O = peptide
   note: natural substrates, generic, protein
   ids: MetaCyc RXN0-3201
- no enzyme assigned: N-acyl-(S-diacyl-sn-glyceryl)-L-cysteinyl-[lipoprotein] + LolA lipoprotein chaperone + ATP + H2O = LolA-lipoprotein complex + ADP + phosphate + H+
   note: natural substrates, generic, protein
   ids: MetaCyc RXN-22427
- no enzyme assigned: LolA-lipoprotein complex = N-acyl-(S-diacyl-sn-glyceryl)-L-cysteinyl-[lipoprotein] + LolA lipoprotein chaperone
   note: natural substrates, generic, protein
   ids: MetaCyc RXN-22553
- no enzyme assigned: [prolipoprotein]-L-cysteine = [prolipoprotein]-L-cysteine
   note: natural substrates, protein
   ids: MetaCyc RXN-22554
Gene names in square brackets are Swiss-Prot proteins with that EC number.

Pathway: lipoprotein posttranslational modification (MetaCyc pathway; reactions matched in BKMS-react)